# TCFL5 (transcription factor like 5)

Organism: Homo sapiens
Source: CollecTRI2
Regulator class: DNA-binding transcription factor
Content: signed links from curated resources and from text mining of abstracts (ExTRI2); counts in brackets are statements of an increase or a decrease

Activated targets (1):
- MIR449A (microRNA 449a): ExTRI2; PMID 36395073

Repressed targets (2):
- CD2 (CD2 molecule): ExTRI2, HTRI, TRRUST, GOA, DoRothEA_A (0 up, 5 down); PMID 12923186
- KLF4 (KLF transcription factor 4): ExTRI2; PMID 34623757

Targets with no sign in the literature, given a positive sign by the database's default rules (7):
- SOX2 (SRY-box transcription factor 2): ExTRI2; PMID 34623757
- FUBP3 (far upstream element binding protein 3): ExTRI2; PMID 35695513
- SYCE1 (synaptonemal complex central element protein 1): ExTRI2; PMID 35768632
- GPX4 (glutathione peroxidase 4): ExTRI2; PMID 37516394
- CLGN (calmegin): NTNU Curated; PMID 15585666
- STAG3 (STAG3 cohesin complex component): ExTRI2; PMID 35768632
- DMRT1 (doublesex and mab-3 related transcription factor 1): ExTRI2; PMID 35768632
